Amalgam regulates the receptor tyrosine kinase pathway through Sprouty in glial cell development in the Drosophila larval brain
Amalgam regulates the receptor tyrosine kinase pathway through Sprouty in glial cell development in the Drosophila larval brain. Majd M. Ariss, et al. J Cell Sci. 2020 Oct 1;133(19):jcs250837. PMC7541346, F8

Ama affects RTK signaling. Illustration of the molecular mechanism of Ama acting through Sty to inhibit RTK signaling.

Automatic matches of the figure's words to Drosophila melanogaster gene names (unchecked): Ama, sty, Raf, ras
